Chorismate biosynthesis in Staphylococcus aureus

Class: Metabolic intermediate biosynthesis

Sub-pathway: chorismate from D-erythrose 4-phosphate and phosphoenolpyruvate
Step 7 of 7: Chorismate synthase, gene aroC, UniProt Q59803, EC 4.2.3.5
  5-O-(1-carboxyvinyl)-3-phosphoshikimate = chorismate + phosphate [RHEA:21020] PMID:8885411
  Cofactors: FMNH2
  Evidence for the pathway: by sequence model
